Reduced, Meiotic prophase I/metaphase I transition, oocyte leads to Reduced, Reproductive Success
Key event relationship 697, AOP-Wiki
Upstream event: Reduced, Meiotic prophase I/metaphase I transition, oocyte
Downstream event: Reduced, Reproductive Success

Part of:
- Cyclooxygenase inhibition leading to reproductive dysfunction via interference with meiotic prophase I /metaphase I transition (AOP 102)